Pathway figure: Cytoplasmic folate-mediated one-carbon metabolism is required for de novo purine, thymidylate, and methionine synthesis
Paper: Approaches for the Identification of Genetic Modifiers of Nutrient Dependent Phenotypes: Examples from Folate. John W. R. Zinck, et al. Front Nutr. 2014;1:8. PMC4428393, F2
Text mining of the figure suggests these Homo sapiens genes: MTHFD1, MTHFR, HLA-DRB1

Caption: Cytoplasmic folate-mediated one-carbon metabolism is required for de novo purine, thymidylate, and methionine synthesis. Cellular methylation potential is dependent on the production of S-adenoyslmethionine (AdoMet), the major methyl donor in the cell. Methionine is generated when homocysteine is remethylated. A methyl group can be transferred from 5-methyltetrahydrofolate (THF) by methionine synthase (MS). 5-methylTHF is produced by methylene THF reductase (MTHFR) from the folate metabolic pathway. In the liver and kidney, homocysteine can also be remethylated by betaine:homocysteine methyltransferase (BHMT), a reaction that depends on choline-derived betaine as the methyl donor (not shown). Methionine is converted to AdoMet, from which methyltransferases (MT) transfer methyl groups to acceptor molecules. Acceptor molecules include DNA, RNA, histones and other proteins, and other small molecules. The reaction produces S-adenosylhomocysteine (AdoHcy) that can be converted to homocysteine. TS, thymidylate synthase; MTHFD1, methylene THF dehydrogenase 1.
